A glycan

## Properties
- Mass: 892.8 (Cer)
- Composition: (Gal)2 (GalNAc)2 (Glc)1 (Cer)1

## Pathways
- Glycosphingolipid biosynthesis - globo and isoglobo series (map00603)
- Metabolic pathways (map01100)

## Networks
- Blood group carbohydrate antigen biosynthesis (nt06035)

## Classification
- Lipids > SP  Sphingolipids > SP05 Neutral glycosphingolipids > SP0502 Galalpha1-4Galbeta1-4Glc- (Globo series)
- Blood groups and carbohydrate antigens [br08110.html] > Forssman blood group
- Glycan epitopes [br08111.html]
- Cancer-associated carbohydrates [br08441.html] > Glycosphingolipid

This glycan is Forssman antigen.
KEGG glycan G00095
Also called: IV3GalNAca-Gb4Cer; (Gal)2 (GalNAc)2 (Glc)1 (Cer)1

## Comment
- Same as: C04925
